Possible Homo sapiens genes, matched automatically to the figure's text: IRF6, TLR4, TRIM69, TICAM1, NCF1, TNF, IL1B, IL18, IL12A, IL12B

Caption: Orally ingested alcohol increase intestinal permeability leading to increased levels of LPS in the portal vein. In the liver, LPS binds to TLR4 on Kupffer cells to activate NF-κB, and NADPH oxidase, through a MyD88-independent pathway. Release of cytokine by Kupffer cells promotes hepatocyte injury through the recruitment of neutrophils through direct effects on hepatocytes.
Paper: Toll-like receptors as targets in chronic liver diseases. Ali Mencin, et al. Gut. ;58(5):704-720. PMC2791673, F3
Pathway figure: Toll-like receptors as targets in chronic liver diseases
